Regulon: glmS regulon
Species: Clostridium novyi NT
Database: RegPrecise 3
Biological process: Amino sugar metabolism
Effector: Glucosamine-6-phosphate
Regulator family: RF00234
Regulog: glmS - Clostridiaceae
Regulator type: RNA regulatory element
Size: 1 genes in 1 operons
Method: comparative genomics reconstruction; positions are relative to the first gene's start codon

Regulated operons:
Operon glmS
  Element: TTTGAGTAAGTTCGC... at -221 (score 81.5)
  glmS (NT01CX_1166): Glucosamine--fructose-6-phosphate aminotransferase [isomerizing] (EC 2.6.1.16)
